Pxmp2 (MGI:MGI:107487)
GO-CAM causal activity model. Organism: Mus musculus.

Other statements:
- Pxmp2 (located in mitochondrion) [high throughput direct assay: PMID 18614015]